Schneckenbecken dysplasia
KEGG disease H00474
Category: Congenital malformation

Schneckenbecken dysplasia is a severe skeletal dysplasia that leads to perinatal death. The characteristic is the snail-like configuration of the hypoplastic iliac bones. Patients also have limbs with extremely short long bones and flat vertebratal bodies. Loss-of-function mutations in SLC35D1 gene impair the transporter activity of nucleotide sugars in Schneckenbecken dysplasia. The disease is inherited as an autosomal recessive trait.

[Genes]
* SLC35D1 (solute carrier family 35 member D1)

[Classification]
* Human diseases in ICD-11 classification > 20 Developmental anomalies > Multiple developmental anomalies or syndromes > LD24  Syndromes with skeletal anomalies as a major feature

[Cross-references]
* ICD-11: LD24.3
* ICD-10: Q77.7
* MeSH: C536637
* OMIM: 269250

[References]
* Borochowitz Z et al. A distinct lethal neonatal chondrodysplasia with snail-like pelvis: Schneckenbecken dysplasia. Am J Med Genet 25:47-59 (1986) PMID:3799723
* Varkey JJ and Jones RA. Perinatally lethal, short-limbed dwarfism with distinct features -- Schneckenbecken dysplasia. Ultrasound Obstet Gynecol 24:575-7 (2004) doi:10.1002/uog.1115
* Nikkels PG et al. Schneckenbecken dysplasia, radiology, and histology. Pediatr Radiol 31:27-30 (2001) doi:10.1007/s002470000357
* Furuichi T et al. Identification of loss-of-function mutations of SLC35D1 in patients with Schneckenbecken dysplasia, but not with other severe spondylodysplastic dysplasias group diseases. J Med Genet 46:562-8 (2009) doi:10.1136/jmg.2008.065201
* Hiraoka S et al. Nucleotide-sugar transporter SLC35D1 is critical to chondroitin sulfate synthesis in cartilage and skeletal development in mouse and human. Nat Med 13:1363-7 (2007) doi:10.1038/nm1655
